Pathway figure: Schematic showing the main metabolic pathways in which MAPK/ERK signaling is involved
Paper: MAP/ERK Signaling in Developing Cognitive and Emotional Function and Its Effect on Pathological and Neurodegenerative Processes. Héctor Albert-Gascó, et al. Int J Mol Sci. 2020 Jun;21(12):4471. PMC7352860, F1

Caption: Schematic showing the main metabolic pathways in which MAPK/ERK signaling is involved. The ERK pathway can be activated by two main receptors, i.e., receptor tyrosine kinase (RTK) (i) and G-protein coupled receptor (GPCR) (ii). In addition, cytosolic mechanisms can also activate the pathway through protein kinase C (PKC) (iii) or calcium-calmodulin (CaM) (iv). The activation of the pathway can be directed by scaffolding proteins that hold together the components of the pathway. Once ERK is phosphorylated, cytoplasmic or nuclear changes may be induced, activating sets of genes responsible for neural differentiation, migration, the final fate, and plastic changes. Cytoplasmic p-ERK can promote processes such as apoptosis and neurogenesis.
